methanethiosulfonate
Harmonia axyridis, Comparative Toxicogenomics Database, MeSH C074502

Methanethiosulfonate results in decreased activity of protein:
- ACHE (PMID 20109441)
